iIS312: *Fatty Acid Synthesis
Organism: Trypanosoma cruzi Dm28c
2 reactions and 3 genes.

1. Stearoyl-CoA desaturase (n-C18:0CoA -> n-C18:1CoA) (DESAT180_9)
   H+ + NADPH + O2 + Stearyl CoA n C180CoA -> 2 H2O + NADP+ + Oleoyl CoA n C1819CoA  (cytosol)
   Genes: TCDM_09345 or TCDM_09541

2. Acetyl Coa carboxylase  mitochondrial (ACCOACrm), EC 6.4.1.2
   Acetyl-CoA + ATP C10H12N5O13P3 + Bicarbonate <-> ADP C10H12N5O10P2 + H+ + Malonyl CoA + Phosphate  (mitochondria)
   Genes: TCDM_08578

Genes: TCDM_09345, TCDM_09541, TCDM_08578